Possible Homo sapiens genes, matched automatically to the figure's text: ATG14, ETF1, PTEN, TFEB, TSC2, TSC1, LAMP1, RHEB

Caption: (A) Proposed model for the autophagy process during E. chaffeensis infection. E. chaffeensis initiates induction of autophagosome formation through Etf-1 effector-driven interaction with Beclin-1 and activation of the class III phosphatidylinositol 3-kinase complex. Fusion of the ehrlichial vacuole with an autophagosome leads to formation of amphisome. However, it inhibits autolysosome formation through reprogramming of host cell signaling pathways. (B) Proposed model for E. chaffeensis TRP-mediated activation of the canonical Wnt-PI3K-mTOR signaling pathway and inhibition of autolysosome formation and autophagic degradation. E. chaffeensis TRP effectors activate canonical and noncanonical Wnt and PI3K/Akt pathways, which results in phosphorylation and inactivation of GSK3 and in inhibition of the negative regulator TSC2. Thus, mTORC1 is activated and then phosphorylates and inhibits nuclear translocation of TFEB. Exploitation of this signal cascade by E. chaffeensis plays a critical role in inhibition of autolysosome formation. The components which were not tested in this study are colored blue.
Paper: Ehrlichia Activation of Wnt-PI3K-mTOR Signaling Inhibits Autolysosome Generation and Autophagic Destruction by the Mononuclear Phagocyte. Taslima T. Lina, et al. Infect Immun. 2017 Dec;85(12):e00690-17. PMC5695117, F8
Pathway figure: Proposed model for the autophagy process during E
